Set: BERGMANN_YDA_UP
Species: Arabidopsis thaliana
Database: PlantGSEA
Description: Up regulated in yda (Table S3 (A) PubmedID:15178800)
Collection: Literature

Genes (106):
- CRK13 (cysteine-rich RLK (RECEPTOR-like protein kinase) 13)
- LSH4 (LIGHT-DEPENDENT SHORT HYPOCOTYLS-like protein (DUF640))
- AT3G16660 (Pollen Ole e 1 allergen and extensin family protein)
- BAM5 (beta-amylase 5)
- TI2 (trypsin inhibitor protein 2)
- ENT6 (equilibrative nucleoside transporter 6)
- SK11 (SKP1-like 11)
- SDD1 (Subtilase family protein)
- AT1G10340 (Ankyrin repeat family protein)
- AT1G51850 (Leucine-rich repeat protein kinase family protein)
- AT3G05730 (defensin-like protein)
- AT3G42570 (peroxidase family protein)
- AT3G16530 (Legume lectin family protein)
- MPK12 (mitogen-activated protein kinase 12)
- AT1G22690 (Gibberellin-regulated family protein)
- AT3G47540 (Chitinase family protein)
- AT5G44820 (Nucleotide-diphospho-sugar transferase family protein)
- AT4G03010 (RNI-like superfamily protein)
- UGT85A1 (UDP-Glycosyltransferase superfamily protein)
- AT5G18430 (GDSL-like Lipase/Acylhydrolase superfamily protein)
- AT5G05600 (2-oxoglutarate (2OG) and Fe(II)-dependent oxygenase superfamily protein)
- MYB50 (myb domain protein 50)
- FLA13 (FASCICLIN-like arabinogalactan protein 13 precursor)
- MDHAR (monodehydroascorbate reductase)
- AT5G15120 (2-aminoethanethiol dioxygenase, putative (DUF1637))
- MES1 (methyl esterase 1)
- AT1G26530 (PIN domain-like family protein)
- FMA (basic helix-loop-helix (bHLH) DNA-binding superfamily protein)
- AT2G34700 (Pollen Ole e 1 allergen and extensin family protein)
- AT2G27660 (Cysteine/Histidine-rich C1 domain family protein)
- AT1G33055 (uncharacterized protein)
- XTH12 (xyloglucan endotransglucosylase/hydrolase 12)
- AT3G62820 (Plant invertase/pectin methylesterase inhibitor superfamily protein)
- AT2G18720 (Translation elongation factor EF1A/initiation factor IF2gamma family protein)
- BCAT-1 (branched-chain amino acid transaminase 1)
- FAMT (farnesoic acid carboxyl-O-methyltransferase)
- KCS13 (3-ketoacyl-CoA synthase 13)
- AT5G01870 (Bifunctional inhibitor/lipid-transfer protein/seed storage 2S albumin superfamily protein)
- AT1G12845 (uncharacterized protein)
- CRK14 (cysteine-rich RECEPTOR-like kinase)
- AT2G42360 (RING/U-box superfamily protein)
- AT5G19580 (glyoxal oxidase-related protein)
- EPF1 (epidermal patterning factor 1)
- AT2G04570 (GDSL-like Lipase/Acylhydrolase superfamily protein)
- AT1G51620 (Protein kinase superfamily protein)
- CYP81D1 (cytochrome p450 81d1)
- SEP3 (K-box region and MADS-box transcription factor family protein)
- AT4G38560 (phospholipase-like protein (PEARLI 4) family protein)
- AT3G52870 (IQ calmodulin-binding motif family protein)
- GH3.3 (Auxin-responsive GH3 family protein)
- AT3G50010 (Cysteine/Histidine-rich C1 domain family protein)
- ENODL1 (early nodulin-like protein 1)
- ALMT12 (aluminum-activated, malate transporter 12)
- AT4G01700 (Chitinase family protein)
- LACS1 (AMP-dependent synthetase and ligase family protein)
- EXT12 (Proline-rich extensin-like family protein)
- GSR 1 (uncharacterized protein)
- AT2G39690 (ternary complex factor MIP1 leucine-zipper protein (Protein of unknown function, DUF547))
- AT1G10585 (basic helix-loop-helix (bHLH) DNA-binding superfamily protein)
- MLO12 (Seven transmembrane MLO family protein)
- CRK12 (cysteine-rich RLK (RECEPTOR-like protein kinase) 12)
- LBD41 (LOB domain-containing protein 41)
- AT2G36690 (2-oxoglutarate (2OG) and Fe(II)-dependent oxygenase superfamily protein)
- EXPA16 (expansin A16)
- ILL5 (IAA-amino acid hydrolase ILR1-like 5)
- AT1G50060 (CAP (Cysteine-rich secretory proteins, Antigen 5, and Pathogenesis-related 1 protein) superfamily protein)
- PRP2 (proline-rich protein 2)
- AT5G25840 (DUF1677 family protein (DUF1677))
- AT3G51450 (Calcium-dependent phosphotriesterase superfamily protein)
- AT1G51790 (Leucine-rich repeat protein kinase family protein)
- NAC103 (NAC domain containing protein 103)
- AT3G23840 (HXXXD-type acyl-transferase family protein)
- AT1G33811 (GDSL-like Lipase/Acylhydrolase superfamily protein)
- SAPX (stromal ascorbate peroxidase)
- AT1G23850 (uncharacterized protein)
- sks9 (SKU5 similar 9)
- AT5G25450 (Cytochrome bd ubiquinol oxidase, 14kDa subunit)
- GSTU6 (glutathione S-transferase tau 6)
- AT3G46280 (kinase-like protein)
- AT2G38240 (2-oxoglutarate (2OG) and Fe(II)-dependent oxygenase superfamily protein)
- TH7 (thioredoxin H-type 7)
- RHS19 (root hair specific 19)
- PR-1-LIKE (pathogenesis-related protein-1-like protein)
- AT1G70810 (Calcium-dependent lipid-binding (CaLB domain) family protein)
- AT3G27220 (Galactose oxidase/kelch repeat superfamily protein)
- AT4G02170 (cotton fiber protein)
- FLS2 (flavonol synthase 2)
- RNS1 (ribonuclease 1)
- AT5G54970 (uncharacterized protein)
- AT5G20180 (Ribosomal protein L36)
- AT3G57760 (Protein kinase superfamily protein)
- JAL23 (jacalin-related lectin 23)
- AT3G16670 (Pollen Ole e 1 allergen and extensin family protein)
- AT2G16630 (Pollen Ole e 1 allergen and extensin family protein)
- AT3G47480 (Calcium-binding EF-hand family protein)
- MSRB9 (methionine sulfoxide reductase B9)
- IOS1 (Leucine-rich repeat protein kinase family protein)
- PMT6 (Major facilitator superfamily protein)
- ERF71 (Integrase-type DNA-binding superfamily protein)
- AT5G58390 (Peroxidase superfamily protein)
- AT4G26010 (Peroxidase superfamily protein)
- AT1G44760 (Adenine nucleotide alpha hydrolases-like superfamily protein)
- AT5G60630 (uncharacterized protein)
- XTH14 (xyloglucan endotransglucosylase/hydrolase 14)
- AT4G14480 (Protein kinase superfamily protein)
- AT3G19430 (late embryogenesis abundant protein-related / LEA protein-like protein)
